MIE-B: Photoactivation / photoproduct formation leading to ROS generation leads to Elevated mitochondrial ROS and dysfunction
Key event relationship 3696, AOP-Wiki
Upstream event: MIE-B: Photoactivation / photoproduct formation leading to ROS generation
Downstream event: Elevated mitochondrial ROS and dysfunction

Part of:
- organic UV filter and its Photoproducts reproductive toxicity pathways (AOP 616)